MNXR108808: penicillin-G hydrolase

Reaction: benzylpenicilloate(1-) = penicillin G + H2O
Mass and charge balanced.
Compounds:
- benzylpenicilloate(1-) (MNXM114402; chebi:61220), C16H19N2O5S, charge -1, SMILES CC1(C)S[C@H]([C@H](NC(=O)CC2=CC=CC=C2)C(=O)[O-])[NH2+][C@H]1C(=O)[O-]
- penicillin G (MNXM1812; chebi:51354), C16H17N2O4S, charge -1, SMILES CC1(C)S[C@@H]2[C@H](NC(=O)CC3=CC=CC=C3)C(=O)N2[C@H]1C(=O)[O-]
- H2O (WATER; mnx:WATER), H2O, charge 0, SMILES [H]O[H]
EC numbers: 3.5.2.6 (beta-lactamase)

The same reaction in each source database:
- KEGG R04318 (penicillin-G hydrolase): Penicillin G + H2O <=> Benzylpenicilloic acid
- ModelSEED rxn11599 (R04318): Benzylpenicilloic acid = H2O + Penicillin G
